A KEGG ortholog group

Name of this ortholog: aliphatic sulfonate oxidoreductase iron-sulfur subunit
KEGG ortholog K27879
Symbol: wor5-S
